Organisms with evidence: Escherichia coli str. K-12 substr. MG1655, Arabidopsis thaliana, Nicotiana tabacum, Homo sapiens, Nicotiana rustica, Saccharomyces cerevisiae
Source: MetaCyc

Steps:
1. L-aspartate + oxygen => H+ + 2-iminosuccinate + hydrogen peroxide (EC 1.4.3.16)
   enzyme: L-aspartate oxidase [Escherichia coli], encoded by nadB (b2574); cofactors: FAD; inhibited by 2-iminosuccinate, NAD+ (competitive), cibacron blue 3GA (noncompetitive), meso-tartrate (competitive); located in cytosol
   enzyme: L-aspartate oxidase, gene not recorded; inhibited by NAD+
   enzyme: L-aspartate oxidase, gene not recorded
   enzyme: L-aspartate oxidase [Arabidopsis thaliana], encoded by At5g14760; located in chloroplast
2. 2-iminosuccinate + glycerone phosphate => quinolinate + 2 H2O + phosphate (EC 2.5.1.72)
   enzyme: quinolinate synthase, gene not recorded
   enzyme: quinolinate synthase [Escherichia coli], encoded by nadA (b0750); cofactors: a [4Fe-4S] iron-sulfur cluster; inhibited by oxygen; located in cytosol
   enzyme: quinolinate synthase [Arabidopsis thaliana], encoded by At5g50210; located in chloroplast
3. 5-phospho-α-D-ribose 1-diphosphate + quinolinate + 2 H+ => β-nicotinate D-ribonucleotide + diphosphate + CO2 (EC 2.4.2.19)
   enzyme: quinolinate phosphoribosyltransferase (decarboxylating) [Nicotiana tabacum], encoded by pTQPT1 (LOC107829122)
   enzyme: quinolinate phosphoribosyltransferase (decarboxylating), gene not recorded
   enzyme: quinolinate phosphoribosyltransferase (decarboxylating), gene not recorded (protein QPT subunit); activated by Mg2+; inhibited by picolinate
   enzyme: nicotinate-nucleotide pyrophosphorylase [Homo sapiens], encoded by QPRT (Q15274)
   enzyme: quinolinate phosphoribosyltransferase (decarboxylating) [Escherichia coli], encoded by nadC (b0109); cofactors: Mg2+; inhibited by phthalate (competitive), diphosphate (noncompetitive), β-nicotinate D-ribonucleotide (competitive), β-D-fructose 1,6-bisphosphate (competitive); located in cytosol
   enzyme: quinolinate phosphoribosyltransferase (decarboxylating) [Nicotiana rustica], encoded by pRQPT1 (Q9SMC1)
   enzyme: quinolinate phosphoribosyl transferase (decarboxylating) [Saccharomyces cerevisiae], encoded by BNA6 (YFR047C)
   enzyme: quinolinate phosphoribosyl transferase (decarboxylating) [Arabidopsis thaliana], encoded by At2g01350; located in chloroplast
4. β-nicotinate D-ribonucleotide + H2O => D-ribofuranose 5-phosphate + nicotinate + H+ (EC 3.2.2.M4)
   enzyme: NaMN nucleosidase, gene not recorded
5. H+ + nicotinate + NADPH => 3,6-dihydronicotinate + NADP+
   enzyme: nicotinate dehydrogenase, gene not recorded
6. 3,6-dihydronicotinate + 2 H+ => 1,2-dihydropyrimidine + CO2
   enzyme: 3,6-dihydronicotinate decarboxylase, gene not recorded
7. 1,2-dihydropyrimidine + N-methyl-Δ1-pyrrolinium cation => 3,6-dihydronicotine + H+
   enzyme: 3,6-dihydroxynicotinate synthase, gene not recorded
8. 3,6-dihydronicotine + NADP+ => (S)-nicotine + NADPH + H+ (EC 1.1.1.-)
   enzyme: nicotine dehydrogenase, gene not recorded
9. (S)-nicotine + a reduced [NADPH-hemoprotein reductase] + oxygen => nornicotine + an oxidized [NADPH-hemoprotein reductase] + H2O + formaldehyde (EC 1.14.14.-)
   enzyme: nicotine demethylase [Nicotiana tabacum], encoded by CYP82E4v1 (LOC107819427)

Genes (11): nadB, At5g14760, nadA, At5g50210, pTQPT1, QPRT, nadC, pRQPT1, BNA6, At2g01350, CYP82E4v1

Pathway name: nicotine biosynthesis

Identifier: PWY-5316
Pathway class: Pyrrolidine, Piperidine and Pyridine Alkaloid Biosynthesis
Part of: superpathway of nicotine biosynthesis
Linked pathways: N-methyl-Δ1-pyrrolinium cation -> 1-methylpyrrolinium biosynthesis
Expected taxonomic range: Solanaceae
Expected taxonomic range: Solanaceae
